TUBA4A (tubulin, alpha 4a)
Signalling relations curated in SPIKE. Organism: Homo sapiens.

- Member of: Tubulin alpha (family)
- Upstream: ABL1 regulates (effect not stated) TUBA4A by phosphorylation [Boyle 2007, PMID 17892306] [Colicelli 2010, PMID 20841568]
- Interacts with: HSPH1 (IP) [PMID 16189514]; SMAD1 (IP) [PMID 17183365]; EGFR (Y2H) [PMID 17145710]; RBM23 (IP) [PMID 16169070]; STARD13 (IP) [PMID 14697242]; HDAC6 [PMID 12024216]; RACGAP1 (IP) [PMID 16189514]; SIAH1 (IP) [PMID 16713569]; GNAI2 (Y2H) [PMID 16169070, 17145710]; MAGED1 (Y2H) [PMID 16169070, 17145710]; RAC1 (IP) [PMID 16189514]; FYN (IP) [PMID 16713569]; S100A8 (Y2H) [PMID 16169070, 17145710]; TBCB (IP) [PMID 16713569]; CLIP1 [PMID 16455083]; SIMC1 (Y2H) [PMID 16169070]; ENO2 (IP) [PMID 16169070]; PLK1 (IP) [PMID 16189514]; GRB2 (Y2H) [PMID 17145710]; ACTN2 (Y2H) [PMID 17145710]; RPL12 (Y2H) [PMID 17145710]; CALB2 (IP) [PMID 16189514]; SKA1 [PMID 17093495]; TBCE (IP) [PMID 16189514]; BCAR1 (Y2H) [PMID 16169070, 17145710]
- Interacts with: ZAP70 (IP) [PMID 16189514]; TM4SF1 (Y2H) [PMID 16169070, 17145710]